Organism: Burkholderia pseudomallei (strain 668)

Member: tRNA-cytidine(32) 2-sulfurtransferase, gene ttcA (BURPS668_0327), UniProt A3N4V9, EC 2.8.1.-
  cytidine(32) in tRNA + S-sulfanyl-L-cysteinyl-[cysteine desulfurase] + AH2 + ATP => 2-thiocytidine(32) in tRNA + L-cysteinyl-[cysteine desulfurase] + A + AMP + diphosphate + H(+) [RHEA:57048]
  Cofactors: Mg(2+), [4Fe-4S] cluster
  Location: Cytoplasm
  Evidence for the pathway: by sequence model

Pathway: tRNA modification in Burkholderia pseudomallei (strain 668).
